Characterised fungal biosynthetic genes: FR901379 (FunBGCs)

Organism: Coleophoma empetri

Genes, in cluster order
- mcfG (WOZ30808.1; 321 aa, +): 2OG-Fe(II)-dependent dioxygenase McfG

References: PMID 36879280